# RAET1L
Organism: Homo sapiens
Protein name: UL16-binding protein 6

Ligands in cell-cell communication lists:
KLRK1 (NKG2-D type II integral membrane protein): listed by Cellinker (via LIANA); most lists have ligand and receptor the other way round